Deoxy-adenosine + Orthophosphate = 2-Deoxy-D-ribose 1-phosphate + Adenine ( Purine nucleotides and Nucleosides metabolism )
Source: INOH, through Pathway Commons. Organism: Homo sapiens.
These relations were computed from reaction records, so a cited paper may support only one of the underlying steps. Where INOH names a whole class, such as kinases, every member is listed, tested or not.

Binary relations derived from the pathway's reactions:
Each of 2-Deoxy-D-ribose 1-phosphate, adenine, 2'-deoxyadenosine is consumed under control of TYMP.
2-Deoxy-D-ribose 1-phosphate is used to produce 2'-deoxyadenosine.
adenine is used to produce 2'-deoxyadenosine [PMID 6087295, 9305963].
2'-deoxyadenosine is used to produce 2-Deoxy-D-ribose 1-phosphate; adenine [PMID 6087295, 9305963].
TYMP controls production of 2-Deoxy-D-ribose 1-phosphate [PMID 11103787]; 2'-deoxyadenosine, adenine.
2-Deoxy-D-ribose 1-phosphate reacts with adenine.
Orthophosphate reacts with 2'-deoxyadenosine.

Genes (1): TYMP
Small molecules (4): 2'-deoxyadenosine; 2-Deoxy-D-ribose 1-phosphate; Orthophosphate; adenine